# VIM (vimentin)

Organism: Homo sapiens
Source: CollecTRI2
Regulator class: other regulator or complex
Content: signed links from curated resources and from text mining of abstracts (ExTRI2); counts in brackets are statements of an increase or a decrease

Activated targets (1):
- PLVAP (plasmalemma vesicle associated protein): GOA
